Type: synthetic organic

Targets:
TRPC6 [TRPC6] (activator, non-selective; human)
TRPP2 [PKD2L1] (channel blocker, non-selective; human)

Ligand: flufenamate